Irbesartan (PW124600)

Organism: Homo sapiens
Category: Metabolic

Proteins:
Multidrug resistance-associated protein 4 (ABCC4, O15439); Cytochrome P450 2C9 (CYP2C9, P11712); UDP-glucuronosyltransferase 1-3 (UGT1A3, P35503)

Compounds and other labels in the diagram:
Irbesartan

Summary:
Irbesaran is largely metabolized by glucuronidation and oxidation in the liver.The majority of metabolism occurs through the action of CYP2C9 with a negligible contribution from CYP3A4. Some hydroxylation also occurs in irbesartan metabolism. Irbesartan can be glucuronidated by UGT1A3 to the M8 metabolite, oxidized to the M3 metabolite, or hydroxylated by CYP2C9 to one of the M4, M5, or M7 metabolites.The M4, M5, and M7 metabolites are all hydroxylated to become the M1 metabolite, which is then oxidized to the M2 metabolite. The M4 metabolite can also be oxidized to the M6 metabolite before hydroxylation to the M2 metabolite. Finally, the minor metabolite SR 49498 is generated from irbesartan by an unknown mechanism. (DrugBank)

References:
PMID 29126136